EC 2.3.1.85: fatty-acid synthase (BRENDA) (part 1 of 5)
Reaction: acetyl-CoA + n malonyl-CoA + 2n NADPH + 2n H+ = a long-chain fatty acid + (n+1) CoA + n CO2 + 2n NADP+
Class: Transferases > Acyltransferases > Transferring groups other than aminoacyl groups
Synonyms: F09E10.3 protein, FAS, FAS-II, FASI, FASII, FASN, fatty acid synthase, fatty acid synthase I, fatty acid synthase II, fatty acid synthase type 2, type 2 dissociative FAS, type 2 fatty acid synthase, type II fatty acid synthase, yeast fatty acid synthase
BRENDA pathways: lipid metabolism; palmitate biosynthesis
KEGG pathways: Fatty acid biosynthesis
MetaCyc pathways: (5Z)-dodecenoate biosynthesis I; fatty acid biosynthesis initiation (mitochondria); fatty acid biosynthesis initiation (plant mitochondria); fatty acid biosynthesis initiation (type I); fatty acid biosynthesis initiation (type II); grayanate biosynthesis; lipoate biosynthesis and incorporation IV (yeast); mupirocin biosynthesis; mycobacterial sulfolipid biosynthesis; mycolate biosynthesis; octanoyl-[acyl-carrier protein] biosynthesis (mitochondria, yeast); palmitate biosynthesis I (type I fatty acid synthase); palmitate biosynthesis II (type II fatty acid synthase); palmitate biosynthesis III; streptorubin B biosynthesis; superpathway of fatty acid biosynthesis initiation; tetradecanoate biosynthesis (mitochondria)

Protein:
- Rattus norvegicus, Bos taurus, Canis lupus familiaris, Gallus gallus, Homo sapiens, Mus musculus, Oryctolagus cuniculus, Corynebacterium ammoniagenes, Anas platyrhynchos, Mycobacterium tuberculosis, Sus scrofa, Saccharomyces cerevisiae, Caenorhabditis elegans, Candida parapsilosis, Omphalotus olearius, Escherichia coli [Vagelos 1973, Jenik 1979, Wakil 1983, Muesing 1975, Podack 1974, Stoops 1981, Wong 1983, Tsukamoto 1983, Chirala 1997, Foretz 1999, Jayakumar 1996, Jayakumar 1995, Joshi 1998, Park 2002, Simpson 1994, Shi 1998, Stuible 1997, Stuible 1996, Wagle 1999, Wang 2003a, Witkowski 1996, Wu 2001, Schmid 2005, Rendina 2005, Wang 2003b]
- further papers [Witkowski 2004, Zhang 2005, Lu 2005, Joshi 2003, Li 2004, Li 2003, Asturias 2005, Agostini 2004, Chirala 2003, Pflug 2003, Carlisle-Moore 2005, Asturias 2006, Consolazio 2006, Ngo 2007, Na 2006, Najjar 2005, Lupu 2006, Li 2005, Molle 2006, Du 2005, Wang 2006, Matsukuma 2006, van de Sande 2005, Wang 2005, Schmidt 2007]
- further papers [Maier 2006, Grunt 2009, Kim 2010, Gurvitz 2009a, Lu 2010, Duckett 2009, Gurvitz 2009b, Crescenzo 2010, Gurvitz 2009c, Choi 2010, Lau 2010, Chen 2009, Fujimoto 2009, Gurvitz 2009d, Nguyen 2009, Antelo 2009, Razani 2011, Oh 2013, Gipson 2010, Yu 2011, Zhao 2014, Cui 2016, Liang 2013, Hopperton 2014, Hopcroft 2016]
- further papers [Liu 2013, Bollu 2015, Wang 2014, Rossini 2018]
- Fischer rats; Rattus norvegicus [Rohrbach 2005]
- Sprague-Dawley; Rattus norvegicus, Rattus norvegicus Sprague-Dawley [Stoops 1979]
- animals fed with semipurified diets containing either 1% w/w corn oil or 10% each of beef tallow, corn oil, perilla oil, and fish oil. Enzyme activity is reduced in the polyunsaturated fat-fed group in the order of fish oil, perilla oil, and corn oil; Rattus norvegicus [Kim 2003]
- female; Oryctolagus cuniculus [McCarthy 1983]
- goat, female; Capra hircus [Mikkelsen 1985]
- goose; Anser sp. [Wakil 1983]
- male FVB-N; Mus musculus, Mus musculus FVB-N [Yu 2002]
- male Sprague-Dawley; Rattus norvegicus [Ide 2001]
- modulation of enzyme expression by siRNA; Homo sapiens [Swinnen 2003]
- pigeon; Columba sp. [Vagelos 1973, Puri 1982, Katiyar 1982, Katiyar 1983, Wakil 1983, Muesing 1975]
- wild-type and mutant; Rattus norvegicus [Rangan 1997, Rangan 1998]
- Fasn (P19096); Mus musculus [Rittner 2018, Rittner 2019]
- FASN (P49327); Homo sapiens [Zeng 2011, Pappenberger 2010, Crous-Maso 2018]
- FASN (P49327) (thioesterase domain of enzyme); Homo sapiens [Chakravarty 2004]
- FASN (Q71SP7); Bos taurus [Topolska 2020]

Reaction and mechanism:
- acetyl-CoA + 7 malonyl-CoA + 14 NADPH + 14 H+ = hexadecanoate + 8 CoA + 7 CO2 + 14 NADP+ + 6 H2O (reaction mechanism); Gallus gallus, Mus musculus, Homo sapiens, Rattus norvegicus, Bos taurus, Oryctolagus cuniculus, Canis lupus familiaris, Anser sp., Columba sp. [Wakil 1983, Muesing 1975, Tsukamoto 1983]
- acetyl-CoA + 7 malonyl-CoA + 14 NADPH + 14 H+ = hexadecanoate + 8 CoA + 7 CO2 + 14 NADP+ + 6 H2O (scheme of functional interactions between constituent domains. A single subunit, in context of a dimer, is able to catalyze the entire biosynthetic pathway); Rattus norvegicus [Joshi 2003]
- acetyl-CoA + 7 malonyl-CoA + 14 NADPH + 14 H+ = hexadecanoate + 8 CoA + 7 CO2 + 14 NADP+ + 6 H2O (structure and regulation); Gallus gallus, Mus musculus, Homo sapiens, Rattus norvegicus, Bos taurus, Oryctolagus cuniculus, Canis lupus familiaris, Anser sp., Columba sp., Capra hircus [Wakil 1983, Mikkelsen 1985, Wong 1983, Tsukamoto 1983]
- acetyl-CoA + n malonyl-CoA + 2n NADPH + 2n H+ = a long-chain fatty acid + (n+1) CoA + n CO2 + 2n NADP+ (reaction mechanism); Columba sp., Rattus norvegicus [Vagelos 1973]

Natural substrates and products:
- enzyme generated signals are needed to support preadipocyte differentiation; Mus musculus [Schmid 2005]
- acetyl-CoA + 7 malonyl-CoA + 14 NADPH + 14 H+ -> palmitate + 8 CoA + 7 CO2 + 14 NADP+ + 6 H2O (multifunctional enzyme, involved in animal fat synthesis); Gallus gallus, Mus musculus, Homo sapiens, Rattus norvegicus, Bos taurus, Oryctolagus cuniculus, Canis lupus familiaris, Anser sp., Columba sp. [Wakil 1983, Muesing 1975]
- acetyl-CoA + 7 malonyl-CoA + 14 NADPH + 14 H+ -> palmitate + 8 CoA + 7 CO2 + 14 NADP+ + 6 H2O (participates in energy metabolism in vivo which is related to adiposis and cancer); Gallus gallus [Wang 2003a]

Substrates and products:
- carries acetyl- and malonyl-CoA transacylase, condensing enzyme, beta-ketoacyl reductase, beta-hydroxyacyl dehydrase, enoylacyl reductase, palmitoyl-CoA thioesterase activities on each multifunctional subunit; Columba sp. [Katiyar 1982]
- fatty acid synthase-dependent palmitoylation of epidermal growth factor receptor is required for epidermal growth factor receptor dimerization and kinase activation. Inhibition of fatty acid synthase or palmitoyl acyltransferases reduces the activity and down-regulated the levels of epidermal growth factor receptor, and sensitizes cancer cells to epidermal growth factor receptor tyrosine kinase inhibitors; Homo sapiens [Bollu 2015]
- fatty acid synthetases of vertebrates and yeast are stable enzyme complexes of multifunctional polypeptide chains, the fatty acid synthetases of plants and E. coli consist of non-associated individual enzymes; Rattus norvegicus, Columba sp. [Vagelos 1973]
- synthesizes equal amounts of C14 and C16 fatty acids; Rattus norvegicus [Jenik 1979]
- under non-reducing conditions in the absence of NADPH, FASN produces triacetic acid lactone with an averaged malonyl consumption rate of 46 nmol per min per mg protein; Mus musculus [Rittner 2019]
- 3-hydroxybutanoyl-CoA + an [acyl-carrier protein] -> CoA + 3-hydroxybutanoyl-[acyl-carrier protein]; Mus musculus [Rittner 2018]
- 3-methylbutanoyl-CoA + an [acyl-carrier protein] -> CoA + 3-methylbutanoyl-[acyl-carrier protein]; Mus musculus [Rittner 2018]
- acetoacetyl-CoA + an [acyl-carrier protein] -> CoA + acetoacetyl-[acyl-carrier protein]; Mus musculus [Rittner 2018]
- acetoacetyl-CoA + n malonyl-CoA + 2n NADPH + 2n H+ -> a long-chain fatty acid + (n+1) CoA + n CO2 + 2n NADP+; Mus musculus [Rittner 2019]
- acetyl-CoA + 7 malonyl-CoA + 14 NADPH + 14 H+ -> palmitate + 8 CoA + 7 CO2 + 14 NADP+ + 6 H2O; Oryctolagus cuniculus, Gallus gallus, Homo sapiens, Rattus norvegicus, Mycobacterium tuberculosis, Anas platyrhynchos, Bos taurus [McCarthy 1983, Wong 1983, Tsukamoto 1983, Jayakumar 1996, Simpson 1994, Shi 1998, Wang 2003a, Wu 2001, Witkowski 2004, Li 2003, Chakravarty 2004, Carlisle-Moore 2005, Ngo 2007, Li 2005, Wang 2006, Lu 2010, Duckett 2009, Lau 2010, Topolska 2020]
- acetyl-CoA + 7 malonyl-CoA + 14 NADPH + 14 H+ -> palmitate + 8 CoA + 7 CO2 + 14 NADP+ + 6 H2O (acetoacetyl-CoA can substitute for acetyl-CoA; product: small amounts of stearate and myristate are also produced); Homo sapiens [Jayakumar 1995]
- acetyl-CoA + 7 malonyl-CoA + 14 NADPH + 14 H+ -> palmitate + 8 CoA + 7 CO2 + 14 NADP+ + 6 H2O (decanoyl-CoA, acetyl-CoA, butyryl-CoA and malonyl-CoA are bound to the same active site); Capra hircus [Mikkelsen 1985]
- acetyl-CoA + 7 malonyl-CoA + 14 NADPH + 14 H+ -> palmitate + 8 CoA + 7 CO2 + 14 NADP+ + 6 H2O (product: C20 and C22 fatty acids in the absence of thioesterase activity); Gallus gallus, Mus musculus, Homo sapiens, Rattus norvegicus, Bos taurus, Oryctolagus cuniculus, Canis lupus familiaris, Anser sp., Columba sp. [Wakil 1983]
- acetyl-CoA + 7 malonyl-CoA + 14 NADPH + 14 H+ -> palmitate + 8 CoA + 7 CO2 + 14 NADP+ + 6 H2O (product: FAS-A mainly synthesizes the C18 fatty acids oleate and stearate with only traces of palmitate, the major product of FAS-B is pamitate); Corynebacterium ammoniagenes [Stuible 1997]
- acetyl-CoA + 7 malonyl-CoA + 14 NADPH + 14 H+ -> palmitate + 8 CoA + 7 CO2 + 14 NADP+ + 6 H2O (product: in the absence of NADPH the product is triacetic acid lactone); Gallus gallus, Rattus norvegicus [Muesing 1975]
- acetyl-CoA + 7 malonyl-CoA + 14 NADPH + 14 H+ -> palmitate + 8 CoA + 7 CO2 + 14 NADP+ + 6 H2O (product: lactating mammary gland thioesterase II of fatty acid synthetase: products are medium chain fatty acids from C8 to C12); Rattus norvegicus, Oryctolagus cuniculus [Wakil 1983]
- acetyl-CoA + 7 malonyl-CoA + 14 NADPH + 14 H+ -> palmitate + 8 CoA + 7 CO2 + 14 NADP+ + 6 H2O (product: methylmalonyl-CoA instead of malonyl-CoA yields branched fatty acid, e.g. 2,4,6,8-tetramethyldecanoic acid); Anser sp. [Wakil 1983]
- acetyl-CoA + 7 malonyl-CoA + 14 NADPH + 14 H+ -> palmitate + 8 CoA + 7 CO2 + 14 NADP+ + 6 H2O (product: products are fatty acid chains from C14 to C20); Rattus norvegicus [Joshi 1998]
- acetyl-CoA + 7 malonyl-CoA + 14 NADPH + 14 H+ -> palmitate + 8 CoA + 7 CO2 + 14 NADP+ + 6 H2O (specific for malonyl-CoA, acetyl-CoA can be replaced by propionyl-CoA or butyryl-CoA; product: in the absence of NADPH the product is triacetic acid lactone); Columba sp. [Muesing 1975]
- acetyl-CoA + an [acyl-carrier protein] -> CoA + acetyl-[acyl-carrier protein]; Mus musculus [Rittner 2018]
- acetyl-CoA + malonyl-CoA + NADH -> palmitate + CoA + CO2 + NAD+; Rattus norvegicus [Witkowski 2004]
- acetyl-CoA + n malonyl-CoA + 2n NADPH + 2n H+ -> a long-chain fatty acid + (n+1) CoA + n CO2 + 2n NADP+; Mus musculus [Rittner 2019]
- butanoyl-CoA + an [acyl-carrier protein] -> CoA + butanoyl-[acyl-carrier protein]; Mus musculus [Rittner 2018]
- butanoyl-CoA + n malonyl-CoA + 2n NADPH + 2n H+ -> a long-chain fatty acid + (n+1) CoA + n CO2 + 2n NADP+; Mus musculus [Rittner 2019]
- crotonyl-CoA + an [acyl-carrier protein] -> CoA + crotonyl-[acyl-carrier protein]; Mus musculus [Rittner 2018]
- malonyl-CoA + an [acyl-carrier protein] -> CoA + a malonyl-[acyl-carrier protein]; Mus musculus [Rittner 2018]
- methylmalonyl-CoA + an [acyl-carrier protein] -> CoA + a methylmalonyl-[acyl-carrier protein]; Mus musculus [Rittner 2018]
- octanoyl-CoA + an [acyl-carrier protein] -> CoA + octanoyl-[acyl-carrier protein]; Mus musculus [Rittner 2018]
- octanoyl-CoA + n malonyl-CoA + 2n NADPH + 2n H+ -> a long-chain fatty acid + (n+1) CoA + n CO2 + 2n NADP+; Mus musculus [Rittner 2019]
- palmitoyl-CoA + an [acyl-carrier protein] -> CoA + palmitoyl-[acyl-carrier protein]; Mus musculus [Rittner 2018]
- phenylacetyl-CoA + an [acyl-carrier protein] -> CoA + phenylacetyl-[acyl-carrier protein]; Mus musculus [Rittner 2018]
- succinyl-CoA + an [acyl-carrier protein] -> CoA + succinyl-[acyl-carrier protein]; Mus musculus [Rittner 2018]

References:
[Vagelos 1973] Vagelos, R.P. Acyl group transfer (acyl carrier protein) (1973), The Enzymes, 3rd Ed. (Boyer, P. D. , ed. ), 8, 155-199.
[Rangan 1997] Rangan, V.S.; Smith, S. Alteration of the substrate specificity of the malonyl-CoA/acetyl-CoA:acyl carrier protein S-acyltransferase domain of the multifunctional fatty acid synthase by mutation of a single arginine residue (1997), J. Biol. Chem., 272, 11975-11978.
[Rangan 1998] Rangan, V.S.; Joshi, A.K.; Smith, S. Fatty acid synthase dimers containing catalytically active beta-ketoacyl synthase or malonyl/acetyltransferase domains in only one subunit can support fatty acid synthesis at the acyl carrier protein domains of both subunits (1998), J. Biol. Chem., 273, 34949-34953.
[Puri 1982] Puri, R.N.; Porter, J.W. Isolation and partial purification of elastase-released peptide domains that contain the partial activities of pigeon liver fatty acid synthetase (1982), Biochem. Biophys. Res. Commun., 107, 1212-1218.
[Jenik 1979] Jenik, R.A.; Porter, J.W. Red blood cell fatty acid synthetase. Nonidentity with the enzyme from liver (1979), Int. J. Biochem., 10, 609-617.
[Stoops 1979] Stoops, J.K.; Ross, P.; Arslanian, M.J.; Aune, K.C.; Wakil, S.J. Physicochemical studies of the rat liver and adipose fatty acid synthetases (1979), J. Biol. Chem., 254, 7418-7426.
[McCarthy 1983] McCarthy, A.D.; Hardie, D.G. The multifunctional polypeptide chains of rabbit-mammary fatty-acid synthase. Stoichiometry of active sites and active-site mapping using limited proteolysis (1983), Eur. J. Biochem., 130, 185-193.
[Katiyar 1982] Katiyar, S.S.; Pan, D.; Porter, J.W. Role of cysteine and 4-phosphopantetheine in the inactivation of pigeon liver fatty acid synthetase by S-(4-bromo-2,3-dioxobutyl)-coenzyme A (1982), Biochem. Biophys. Res. Commun., 104, 517-522.
[Katiyar 1983] Katiyar, S.S.; Pan, D.; Porter, J.W. Inactivation of 3-oxoacyl synthetase activity of pigeon liver fatty acid synthetase by S-(4-bromo-2,3-dioxobutyl)-coenzyme A (1983), Eur. J. Biochem., 130, 177-184.
[Wakil 1983] Wakil, S.J.; Stoops, J.K.; Joshi, V.C. Fatty acid synthesis and its regulation (1983), Annu. Rev. Biochem., 52, 537-579.
[Muesing 1975] Muesing, R.A.; Porter, J.W. Fatty acid synthase from pigeon liver (1975), Methods Enzymol., 35, 45-49.
[Podack 1974] Podack, E.R.; Saathoff, G.; Seubert, W. On the mechanism and control of the malonyl-CoA-dependent chain elongation of fatty acids. The malonyl-transfer reaction (1974), Eur. J. Biochem., 50, 237-243.
[Stoops 1981] Stoops, J.K.; Wakil, S.J. Animal fatty acid synthetase. A novel arrangement of the beta-ketoacyl synthetase sites comprising domains of the two subunits (1981), J. Biol. Chem., 256, 5128-5133.
[Mikkelsen 1985] Mikkelsen, J.; Hoejrup, P.; Hansen, H.F.; Hansen, J.K.; Knudsen, J. Evidence that the medium-chain acyltransferase of lactating-goat mammary-gland fatty acid synthetase is identical with the acetyl/malonyltransferase (1985), Biochem. J., 227, 981-985.
[Wong 1983] Wong, H.; Mattick, J.S.; Wakil, S.J. The architecture of the animal fatty acid synthetase. III. Isolation and characterization of beta-ketoacyl reductase (1983), J. Biol. Chem., 258, 15305-15311.
[Tsukamoto 1983] Tsukamoto, Y.; Wong, H.; Mattick, J.S.; Wakil, S.J. The architecture of the animal fatty acid synthetase complex. IV. Mapping of active centers and model for the mechanism of action (1983), J. Biol. Chem., 258, 15312-15322.
[Chirala 1997] Chirala, S.S.; Huang, W.Y.; Jayakumar, A.; Sakai, K.; Wakil, S.J. Animal fatty acid synthase: Functional mapping and cloning and expression of the domain I constituent activities (1997), Proc. Natl. Acad. Sci. USA, 94, 5588-5593.
[Foretz 1999] Foretz, M.; Foufelle, F.; Ferre, P. Polyunsaturated fatty acids inhibit fatty acid synthase and spot-14-protein gene expression in cultured rat hepatocytes by a peroxidative mechanism (1999), Biochem. J., 341, 371-376.
[Jayakumar 1996] Jayakumar, A.; Huang, W.Y.; Raetz, B.; Chirala, S.S.; Wakil, S.J. Cloning and expression of the multifunctional human fatty acid synthase and its subdomains in Escherichia coli (1996), Proc. Natl. Acad. Sci. USA, 93, 14509-14514.
[Jayakumar 1995] Jayakumar, A.; Tai, M.H.; Huang, W.Y.; Al-Feel, W.; Hsu, M.; Abu-Elheiga, L.; Chirala, S.S.; Wakil, S.J. Human fatty acid synthase: properties and molecular cloning (1995), Proc. Natl. Acad. Sci. USA, 92, 8695-8699.
[Joshi 1998] Joshi, A.K.; Rangan, V.S.; Smith, S. Differential affinity labelling of the two subunits of the homodimeric animal fatty acid synthase allows isolation of heterodimers consisting of subunits that have been independently modified (1998), J. Biol. Chem., 273, 4937-4943.
[Park 2002] Park, Y.D.; Wu, B.N.; Tian, W.X.; Zhou, H.M. Effects of osmolytes on unfolding of chicken liver fatty acid synthase (2002), Biochemistry (Moscow), 67, 914-917.
[Simpson 1994] Simpson, K.J.; Venkatesan, S.; Peters, T.J. Fatty acid synthesis by rat liver after chronic ethanol feeding with a low-fat diet (1994), Clin. Sci., 87, 441-446.
[Shi 1998] Shi, Y.; Luo, W.; Tian, W.X.; Zhang, T.; Zhou, H.M. Inactivation and conformational changes of fatty acid synthase from chicken liver during unfolding by sodium dodecyl sulfate (1998), Int. J. Biochem. Cell Biol., 30, 1319-1330.
[Stuible 1997] Stuible, H.P.; Meurer, G.; Schweizer, E. Heterologous expression and biochemical characterization of two functionally different type I fatty acid synthases from Brevibacterium ammoniagenes (1997), Eur. J. Biochem., 247, 268-273.
[Stuible 1996] Stuible, H.P.; Wagner, C.; Andreou, J.; Guter, G.; Haselmann, J.; Schweizer, E. Identification and functional differentiation of two type I fatty acid synthases in Brevibacterium ammoniagenes (1996), J. Bacteriol., 178, 4787-4793.
[Wagle 1999] Wagle, S.; Bui, A.; Ballard, P.L.; Shuman, H.; Gonzales, J.; Gonzales, L.W. Hormonal regulation and cellular localization of fatty acid synthase in human fetal lung (1999), Am. J. Physiol., 277, L381-L390.
[Wang 2003a] Wang, F.; Wang, X.; Liu, Y.; Tian, W.X.; Zhou, H.M. Inhibitive effect of zinc ion on fatty acid synthase from chicken liver (2003), Int. J. Biochem. Cell Biol., 35, 391-400.
[Witkowski 1996] Witkowski, A.; Joshi, S.; Smith, S. Fatty acid synthase: in vitro complementation of inactive mutants (1996), Biochemistry, 35, 10569-10575.
[Wu 2001] Wu, B.N.; Park, Y.D.; Tian, W.X.; Zhou, H.M. Unfolding and inactivation of fatty acid synthase from chicken liver during urea denaturation (2001), Biochim. Biophys. Acta, 1549, 112-121.
[Ide 2001] Ide, T.; Ashakumary, L.; Takahashi, Y.; Kushiro, M.; Fukuda, N.; Sugano, M. Sesamin, a sesame lignan, decreases fatty acid synthesis in rat liver accompanying the down-regulation of sterol regulatory element binding protein-1 (2001), Biochim. Biophys. Acta, 1534, 1-13.
[Yu 2002] Yu, X.X.; Lewin, D.A.; Forrest, W.; Adams, S.H. Cold elicits the simultaneous induction of fatty acid synthesis and beta-oxidation in murine brown adipose tissue: prediction from differential gene expression and confirmation in vivo (2002), FASEB J., 16, 155-168.
[Swinnen 2003] Swinnen, J.V.; Van Veldhoven, P.P.; Timmermans, L.; De Schrijver, E.; Brusselmans, K.; Vanderhoydonc, F.; Van de Sande, T.; Heemers, H.; Heyns, W.; Verhoeven, G. Fatty acid synthase drives the synthesis of phospholipids partitioning into detergent-resistant membrane microdomains (2003), Biochem. Biophys. Res. Commun., 302, 898-903.
[Schmid 2005] Schmid, B.; Rippmann, J.F.; Tadayyon, M.; Hamilton, B.S. Inhibition of fatty acid synthase prevents preadipocyte differentiation (2005), Biochem. Biophys. Res. Commun., 328, 1073-1082.
[Rendina 2005] Rendina, A.R.; Cheng, D. Characterization of the inactivation of rat fatty acid synthase by C75: inhibition of partial reactions and protection by substrates (2005), Biochem. J., 388, 895-903.
[Wang 2003b] Wang, X.; Song, K.S.; Guo, Q.X.; Tian, W.X. The galloyl moiety of green tea catechins is the critical structural feature to inhibit fatty-acid synthase (2003), Biochem. Pharmacol., 66, 2039-2047.
[Witkowski 2004] Witkowski, A.; Joshi, A.K.; Smith, S. Characterization of the beta-carbon processing reactions of the mammalian cytosolic fatty acid synthase: role of the central core (2004), Biochemistry, 43, 10458-10466.
[Zhang 2005] Zhang, R.; Xiao, W.; Wang, X.; Wu, X.; Tian, W. Novel inhibitors of fatty acid synthase from green tea with high activity and new reacting site (2005), Biotechnol. Appl. Biochem., 43, 1-7.
[Lu 2005] Lu, S.; Archer, M.C. Fatty acid synthase is a potential molecular target for the chemoprevention of breast cancer (2005), Carcinogenesis, 26, 153-157.
[Joshi 2003] Joshi, A.K.; Rangan, V.S.; Witkowski, A.; Smith, S. Engineering of an active animal fatty acid synthase dimer with only one competent subunit (2003), Chem. Biol., 10, 169-173.
[Rohrbach 2005] Rohrbach, K.W.; Han, S.; Gan, J.; O'Tanyi, E.J.; Zhang, H.; Chi, C.L.; Taub, R.; Largent, B.L.; Cheng, D. Disconnection between the early onset anorectic effects by C75 and hypothalamic fatty acid synthase inhibition in rodents (2005), Eur. J. Pharmacol., 511, 31-41.
[Li 2004] Li, B.H.; Tian, W.X. Inhibitory effects of flavonoids on animal fatty acid synthase (2004), J. Biochem., 135, 85-91.
[Kim 2003] Kim, H.; Choi, S.; Lee, H.J.; Lee, J.H.; Choi, H. Suppression of fatty acid synthase by dietary polyunsaturated fatty acids is mediated by fat itself, not by peroxidative mechanism (2003), J. Biochem. Mol. Biol., 36, 258-264.
[Li 2003] Li, B.H.; Tian, W.X. Presence of fatty acid synthase inhibitors in the rhizome of Alpinia officinarum hance (2003), J. Enzyme Inhib. Med. Chem., 18, 349-356.
[Asturias 2005] Asturias, F.J.; Chadick, J.Z.; Cheung, I.K.; Stark, H.; Witkowski, A.; Joshi, A.K.; Smith, S. Structure and molecular organization of mammalian fatty acid synthase (2005), Nat. Struct. Mol. Biol., 12, 225-232.
[Agostini 2004] Agostini, M.; Silva, S.D.; Zecchin, K.G.; Coletta, R.D.; Jorge, J.; Loda, M.; Graner, E. Fatty acid synthase is required for the proliferation of human oral squamous carcinoma cells (2004), Oral Oncol., 40, 728-735.
[Chirala 2003] Chirala, S.S.; Chang, H.; Matzuk, M.; Abu-Elheiga, L.; Mao, J.; Mahon, K.; Finegold, M.; Wakil, S.J. Fatty acid synthesis is essential in embryonic development: fatty acid synthase null mutants and most of the heterozygotes die in utero (2003), Proc. Natl. Acad. Sci. USA, 100, 6358-6363.
[Chakravarty 2004] Chakravarty, B.; Gu, Z.; Chirala, S.S.; Wakil, S.J.; Quiocho, F.A. Human fatty acid synthase: structure and substrate selectivity of the thioesterase domain (2004), Proc. Natl. Acad. Sci. USA, 101, 15567-15572.
[Pflug 2003] Pflug, B.R.; Pecher, S.M.; Brink, A.W.; Nelson, J.B.; Foster, B.A. Increased fatty acid synthase expression and activity during progression of prostate cancer in the TRAMP model (2003), Prostate, 57, 245-254.
[Carlisle-Moore 2005] Carlisle-Moore, L.; Gordon, C.R.; Machutta, C.A.; Miller, W.T.; Tonge, P.J. Substrate recognition by the human fatty-acid synthase (2005), J. Biol. Chem., 280, 42612-42618.
[Asturias 2006] Asturias, F.J. Mammalian fatty acid synthase: X-ray structure of a molecular assembly line (2006), ACS Chem. Biol., 1, 135-138.
[Consolazio 2006] Consolazio, A.; Alo, P.L.; Rivera, M.; Iacopini, F.; Paoluzi, O.A.; Crispino, P.; Pica, R.; Paoluzi, P. Overexpression of fatty acid synthase in ulcerative colitis (2006), Am. J. Clin. Pathol., 126, 113-118.
[Ngo 2007] Ngo, S.C.; Zimhony, O.; Chung, W.J.; Sayahi, H.; Jacobs, W.R.; Welch, J.T. Inhibition of isolated Mycobacterium tuberculosis fatty acid synthase I by pyrazinamide analogs (2007), Antimicrob. Agents Chemother., 51, 2430-2435.
[Na 2006] Na, M.; Jang, J.; Min, B.S.; Lee, S.J.; Lee, M.S.; Kim, B.Y.; Oh, W.K.; Ahn, J.S. Fatty acid synthase inhibitory activity of acylphloroglucinols isolated from Dryopteris crassirhizoma (2006), Bioorg. Med. Chem. Lett., 16, 4738-4742.
[Najjar 2005] Najjar, S.M.; Yang, Y.; Fernstroem, M.A.; Lee, S.J.; Deangelis, A.M.; Rjaily, G.A.; Al-Share, Q.Y.; Dai, T.; Miller, T.A.; Ratnam, S.; Ruch, R.J.; Smith, S.; Lin, S.H.; Beauchemin, N.; Oyarce, A.M. Insulin acutely decreases hepatic fatty acid synthase activity (2005), Cell Metab., 2, 43-53.
[Lupu 2006] Lupu, R.; Menendez, J.A. Pharmacological inhibitors of fatty acid synthase (FASN)-catalyzed endogenous fatty acid biogenesis: a new family of anti-cancer agents? (2006), Curr. Pharm. Biotechnol., 7, 483-494.
[Li 2005] Li, B.H.; Ma, X.F.; Wang, Y.; Tian, W.X. Structure-activity relationship of polyphenols that inhibit fatty acid synthase (2005), J. Biochem., 138, 679-685.
[Molle 2006] Molle, V.; Brown, A.K.; Besra, G.S.; Cozzone, A.J.; Kremer, L. The condensing activities of the Mycobacterium tuberculosis type II fatty acid synthase are differentially regulated by phosphorylation (2006), J. Biol. Chem., 281, 30094-30103.
[Du 2005] Du, Y.T.; Wang, X.; Wu, X.D.; Tian, W.X. Keemun black tea extract contains potent fatty acid synthase inhibitors and reduces food intake and body weight of rats via oral administration (2005), J. Enzyme Inhib. Med. Chem., 20, 349-356.
[Wang 2006] Wang, Y.; Zhang, S.Y.; Ma, X.F.; Tian, W.X. Potent inhibition of fatty acid synthase by parasitic loranthus [Taxillus chinensis (dc.) danser] and its constituent avicularin (2006), J. Enzyme Inhib. Med. Chem., 21, 87-93.
[Matsukuma 2006] Matsukuma, K.E.; Bennett, M.K.; Huang, J.; Wang, L.; Gil, G.; Osborne, T.F. Coordinated control of bile acids and lipogenesis through FXR-dependent regulation of fatty acid synthase (2006), J. Lipid Res., 47, 2754-2761.
[van de Sande 2005] van de Sande, T.; Roskams, T.; Lerut, E.; Joniau, S.; Van Poppel, H.; Verhoeven, G.; Swinnen, J.V. High-level expression of fatty acid synthase in human prostate cancer tissues is linked to activation and nuclear localization of Akt/PKB (2005), J. Pathol., 206, 214-219.
[Wang 2005] Wang, H.Q.; Altomare, D.A.; Skele, K.L.; Poulikakos, P.I.; Kuhajda, F.P.; Di Cristofano, A.; Testa, J.R. Positive feedback regulation between AKT activation and fatty acid synthase expression in ovarian carcinoma cells (2005), Oncogene, 24, 3574-3582.
[Schmidt 2007] Schmidt, L.J.; Ballman, K.V.; Tindall, D.J. Inhibition of fatty acid synthase activity in prostate cancer cells by dutasteride (2007), Prostate, 67, 1111-1120.
[Maier 2006] Maier, T.; Jenni, S.; Ban, N. Architecture of mammalian fatty acid synthase at 4.5 A resolution (2006), Science, 311, 1258-1262.
[Grunt 2009] Grunt, T.W.; Wagner, R.; Grusch, M.; Berger, W.; Singer, C.F.; Marian, B.; Zielinski, C.C.; Lupu, R. Interaction between fatty acid synthase- and ErbB-systems in ovarian cancer cells (2009), Biochem. Biophys. Res. Commun., 385, 454-459.
[Kim 2010] Kim, K.J.; Kim, H.Y.; Cho, H.K.; Kim, K.H.; Cheong, J. The SDF-1alpha/CXCR4 axis induces the expression of fatty acid synthase via sterol regulatory element binding protein-1 activation in cancer cells (2010), Carcinogenesis, 31, 679-686.
[Gurvitz 2009a] Gurvitz, A. A novel circuit overrides Adr1p control during expression of Saccharomyces cerevisiae 2-trans-enoyl-ACP reductase Etr1p of mitochondrial type 2 fatty acid synthase (2009), FEMS Microbiol. Lett., 297, 255-260.
[Lu 2010] Lu, S.; Archer, M.C. Sp1 coordinately regulates de novo lipogenesis and proliferation in cancer cells (2010), Int. J. Cancer, 126, 416-425.
[Duckett 2009] Duckett, S.K.; Pratt, S.L.; Pavan, E. Corn oil or corn grain supplementation to steers grazing endophyte-free tall fescue. II. Effects on subcutaneous fatty acid content and lipogenic gene expression (2009), J. Anim. Sci., 87, 1120-1128.
[Gurvitz 2009b] Gurvitz, A. Caenorhabditis elegans F09E10.3 encodes a putative 3-oxoacyl-thioester reductase of mitochondrial type 2 fatty acid synthase FASII that is functional in yeast (2009), J. Biomed. Biotechnol., 2009, 235868.
[Crescenzo 2010] Crescenzo, R.; Bianco, F.; Falcone, I.; Prisco, M.; Dulloo, A.G.; Liverini, G.; Iossa, S. Hepatic mitochondrial energetics during catch-up fat after caloric restriction (2010), Metabolism, 59, 1221-1230.
[Gurvitz 2009c] Gurvitz, A. The essential mycobacterial genes, fabG1 and fabG4, encode 3-oxoacyl-thioester reductases that are functional in yeast mitochondrial fatty acid synthase type 2 (2009), Mol. Genet. Genomics, 282, 407-416.
[Choi 2010] Choi, J.S.; Kim, H.; Jung, M.H.; Hong, S.; Song, J. Consumption of barley beta-glucan ameliorates fatty liver and insulin resistance in mice fed a high-fat diet (2010), Mol. Nutr. Food Res., 54, 1004-1013.
[Lau 2010] Lau, D.S.; Archer, M.C. The 10t,12c isomer of conjugated linoleic acid inhibits fatty acid synthase expression and enzyme activity in human breast, colon, and prostate cancer cells (2010), Nutr. Cancer, 62, 116-121.
[Chen 2009] Chen, Q.; Reimer, R.A. Dairy protein and leucine alter GLP-1 release and mRNA of genes involved in intestinal lipid metabolism in vitro (2009), Nutrition, 25, 340-349.
[Fujimoto 2009] Fujimoto, T.; Miyasaka, K.; Koyanagi, M.; Tsunoda, T.; Baba, I.; Doi, K.; Ohta, M.; Kato, N.; Sasazuki, T.; Shirasawa, S. Altered energy homeostasis and resistance to diet-induced obesity in KRAP-deficient mice (2009), PLoS One, 4, e4240.
[Gurvitz 2009d] Gurvitz, A. A C. elegans model for mitochondrial fatty acid synthase II: the longevity-associated gene W09H1.5/mecr-1 encodes a 2-trans-enoyl-thioester reductase (2009), PLoS ONE, 4, e7791.
[Nguyen 2009] Nguyen, L.N.; Trofa, D.; Nosanchuk, J.D. Fatty acid synthase impacts the pathobiology of Candida parapsilosis in vitro and during mammalian infection (2009), PLoS ONE, 4, e8421.
[Antelo 2009] Antelo, L.; Schlipp, A.; Hof, C.; Eisfeld, K.; Berg, H.; Hornbogen, T.; Zocher, R.; Anke, H. The fatty acid synthase of the basidiomycete Omphalotus olearius is a single polypeptide (2009), Z. Naturforsch. C, 64, 244-250.
[Zeng 2011] Zeng, X.F.; Li, W.W.; Fan, H.J.; Wang, X.Y.; Ji, P.; Wang, Z.R.; Ma, S.; Li, L.L.; Ma, X.F.; Yang, S.Y. Discovery of novel fatty acid synthase (FAS) inhibitors based on the structure of ketoaceyl synthase (KS) domain (2011), Bioorg. Med. Chem. Lett., 21, 4742-4744.
[Razani 2011] Razani, B.; Zhang, H.; Schulze, P.C.; Schilling, J.D.; Verbsky, J.; Lodhi, I.J.; Topkara, V.K.; Feng, C.; Coleman, T.; Kovacs, A.; Kelly, D.P.; Saffitz, J.E.; Dorn, G.W.; Nichols, C.G.; Semenkovich, C.F. Fatty acid synthase modulates homeostatic responses to myocardial stress (2011), J. Biol. Chem., 286, 30949-30961.
[Oh 2013] Oh, J.; Hwang, I.H.; Hong, C.E.; Lyu, S.Y.; Na, M. Inhibition of fatty acid synthase by ginkgolic acids from the leaves of Ginkgo biloba and their cytotoxic activity (2013), J. Enzyme Inhib. Med. Chem., 28, 565-568.
[Pappenberger 2010] Pappenberger, G.; Benz, J.; Gsell, B.; Hennig, M.; Ruf, A.; Stihle, M.; Thoma, R.; Rudolph, M.G. Structure of the human fatty acid synthase KS-MAT didomain as a framework for inhibitor design (2010), J. Mol. Biol., 397, 508-519.
[Gipson 2010] Gipson, P.; Mills, D.J.; Wouts, R.; Grininger, M.; Vonck, J.; Kuehlbrandt, W. Direct structural insight into the substrate-shuttling mechanism of yeast fatty acid synthase by electron cryomicroscopy (2010), Proc. Natl. Acad. Sci. USA, 107, 9164-9169.
[Yu 2011] Yu, X.; Liu, T.; Zhu, F.; Khosla, C. In vitro reconstitution and steady-state analysis of the fatty acid synthase from Escherichia coli (2011), Proc. Natl. Acad. Sci. USA, 108, 18643-18648.
[Zhao 2014] Zhao, W.; Wang, Y.; Hao, W.; Zhao, M.; Peng, S. In vitro inhibition of fatty acid synthase by 1,2,3,4,6-penta-O-galloyl-beta-D-glucose plays a vital role in anti-tumour activity (2014), Biochem. Biophys. Res. Commun., 445, 346-351.
[Cui 2016] Cui, W.; Liang, Y.; Tian, W.; Ji, M.; Ma, X. Regulating effect of beta-ketoacyl synthase domain of fatty acid synthase on fatty acyl chain length in de novo fatty acid synthesis (2016), Biochim. Biophys. Acta, 1861, 149-155.
[Liang 2013] Liang, Y.; Tian, W.; Ma, X. Inhibitory effects of grape skin extract and resveratrol on fatty acid synthase (2013), BMC Complement. Altern. Med., 13, 361.
[Hopperton 2014] Hopperton, K.E.; Duncan, R.E.; Bazinet, R.P.; Archer, M.C. Fatty acid synthase plays a role in cancer metabolism beyond providing fatty acids for phospholipid synthesis or sustaining elevations in glycolytic activity (2014), Exp. Cell Res., 320, 302-310.
[Hopcroft 2016] Hopcroft, P.; Fisher, D. Development of a medium-throughput targeted LCMS assay to detect endogenous cellular levels of malonyl-CoA to screen fatty acid synthase inhibitors (2016), J. Biomol. Screen., 21, 111-116.
[Liu 2013] Liu, H.; Wu, X.; Dong, Z.; Luo, Z.; Zhao, Z.; Xu, Y.; Zhang, J.T. Fatty acid synthase causes drug resistance by inhibiting TNF-alpha and ceramide production (2013), J. Lipid Res., 54, 776-785.
[Bollu 2015] Bollu, L.R.; Katreddy, R.R.; Blessing, A.M.; Pham, N.; Zheng, B.; Wu, X.; Weihua, Z. Intracellular activation of EGFR by fatty acid synthase dependent palmitoylation (2015), Oncotarget, 6, 34992-35003.
[Wang 2014] Wang, Y.; Nie, F.; Ouyang, J.; Wang, X.; Ma, X. Inhibitory effects of sea buckthorn procyanidins on fatty acid synthase and MDA-MB-231 cells (2014), Tumour Biol., 35, 9563-9569.
[Rittner 2018] Rittner, A.; Paithankar, K.S.; Huu, K.V.; Grininger, M. Characterization of the polyspecific transferase of murine type I fatty acid synthase (FAS) and implications for polyketide synthase (PKS) engineering (2018), ACS Chem. Biol., 13, 723-732 .
[Topolska 2020] Topolska, M.; Martinez-Montanes, F.; Ejsing, C.S. Topolska, M.; Martixadnez-Montanes, F.; Ejsing, C. A simple and direct assay for monitoring fatty acid synthase activity and product-specificity by high-resolution mass spectrometry (2020), Biomolecules, 10, 118 .
[Rossini 2018] Rossini, E.; Gajewski, J.; Klaus, M.; Hummer, G.; Grininger, M. Analysis and engineering of substrate shuttling by the acyl carrier protein (ACP) in fatty acid synthases (FASs) (2018), Chem. Commun. (Camb.), 54, 11606-11609 .
[Crous-Maso 2018] Crous-Maso, J.; Palomeras, S.; Relat, J.; Camo, C.; Martinez-Garza, U.; Planas, M.; Feliu, L.; Puig, T. (-)-Epigallocatechin 3-gallate synthetic analogues inhibit fatty acid synthase and show anticancer activity in triple negative breast cancer (2018), Molecules, 23, 1160 .
[Rittner 2019] Rittner, A.; Paithankar, K.S.; Drexler, D.J.; Himmler, A.; Grininger, M. Probing the modularity of megasynthases by rational engineering of a fatty acid synthase Type I (2019), Protein Sci., 28, 414-428 .